Phosphoglycerate kinase (gene PGK, UniProt Q1JK32, HMDBP13059)

Organism: Streptococcus pyogenes MGAS9429
EC: 2.7.2.3
Domains: PGK (PF00162)

Pathways
Biosynthesis of amino acids (map01230); Biosynthesis of secondary metabolites (map01110); Carbon metabolism (map01200); glycolysis; Glycolysis / Gluconeogenesis (map00010); Microbial metabolism in diverse environments (map01120)

Gene Ontology
Biological process: glycolysis
Cellular component: cytoplasm
Molecular function: ATP binding; phosphoglycerate kinase activity

References
PMID 16636287